N(7)-methylguanine-tRNA biosynthesis in Francisella tularensis subsp. novicida (strain ATCC 15482 / CCUG 33449 / U112)

Class: tRNA modification

Member: tRNA (guanine-N(7)-)-methyltransferase, gene trmB (FTN_1400), UniProt A0Q7Q5, EC 2.1.1.33
  guanosine(46) in tRNA + S-adenosyl-L-methionine = N(7)-methylguanosine(46) in tRNA + S-adenosyl-L-homocysteine [RHEA:42708]
  Function: Catalyzes the formation of N(7)-methylguanine at position 46 (m7G46) in tRNA.
  Evidence for the pathway: by sequence model
